(9Z,12Z)-octadecadien-1-ol (cpd40365) in ModelSEED biochemistry

formula C18H34O, charge 0; SMILES CCCCC/C=C\C/C=C\CCCCCCCCO; InChIKey JXNPEDYJTDQORS-HZJYTTRNSA-N

Synonyms: (9Z,12Z)-octadeca-9,12-dien-1-ol; (Z,Z)-octadeca-9,12-dien-1-ol; 9-cis,12-cis-octadecadien-1-ol; cis,cis-9,12-octadecadien-1-ol; cis,cis-octadeca-9,12-dien-1-ol; linoleyl alcohol

ChEBI 73534

Formed in:
- 2 NADPH + 2 H+ + Linoleoyl-CoA <=> 2 NADP + CoA + (9Z,12Z)-octadecadien-1-ol (rxn50500)
Consumed in:
- Palmitoylglycerone phosphate + (9Z,12Z)-octadecadien-1-ol <=> H+ + Palmitate + 1-O-(9Z,12Z)-octadecadienylglycerone 3-phosphate (rxn51231)